Organism: Clostridium botulinum (strain ATCC 19397 / Type A)

Member: 5-deoxyribose 1-phosphate isomerase, gene drdI (CLB_1296), UniProt A7FTE6, EC 5.3.1.-
  5-deoxy-alpha-D-ribose 1-phosphate => 5-deoxy-D-ribulose 1-phosphate [RHEA:61296]
  Evidence for the pathway: by sequence model

Pathway: Carbohydrate degradation in Clostridium botulinum (strain ATCC 19397 / Type A).
